A KEGG ortholog group

## Reactions catalysed
Kanamycin B + 2-Oxoglutarate + Oxygen <=> 2'-Dehydrokanamycin A + Succinate + Ammonia + CO2 (R10312)

## Pathways
Neomycin, kanamycin and gentamicin biosynthesis (map00524)
Biosynthesis of secondary metabolites (map01110)

## Functional classification
Enzymes > 1. Oxidoreductases > 1.14  Acting on paired donors, with incorporation or reduction of molecular oxygen > 1.14.11  With 2-oxoglutarate as one donor, and incorporation of one atom of oxygen into each donor > 1.14.11.37  this ortholog

This ortholog is kanamycin B dioxygenase.
KEGG ortholog K20574
Symbol: kanJ, kacB
EC: 1.14.11.37

## References
Sucipto H et al. The last step of kanamycin biosynthesis: unique deamination reaction catalyzed by the alpha-ketoglutarate-dependent nonheme iron dioxygenase KanJ and the NADPH-dependent reductase KanK. Angew Chem Int Ed Engl 51:3428-31 (2012) doi:10.1002/anie.201108122
